Organism: Yersinia pestis (strain Pestoides F)

Sub-pathway: AMP from ADP
Step 1 of 1: Adenylate kinase, gene adk (YPDSF_2754), UniProt A4TPA4, EC 2.7.4.3
  AMP + ATP = 2 ADP [RHEA:12973]
  Location: Cytoplasm
  Evidence for the pathway: by sequence model

Sub-pathway: AMP from adenine
Step 1 of 1: Adenine phosphoribosyltransferase, gene apt (YPDSF_2760), UniProt A4TPB0, EC 2.4.2.7
  AMP + diphosphate = 5-phospho-alpha-D-ribose 1-diphosphate + adenine [RHEA:16609]
  Location: Cytoplasm
  Function: Catalyzes a salvage reaction resulting in the formation of AMP, that is energically less costly than de novo synthesis.
  Evidence for the pathway: by sequence model

Pathway: AMP biosynthesis via salvage pathway (purine metabolism) in Yersinia pestis (strain Pestoides F).
